Class: ligand-gated ion channel

Ligands:
- [125I]α-bungarotoxin (pKd 8.3; human; native α8*)
- [3H]α-bungarotoxin (pKd 8.3; human; native α8*)
- [3H]epibatidine (pKd 9.7; human; (α8)5)

Target: nicotinic acetylcholine receptor α8 subunit (avian)
Family: Nicotinic acetylcholine receptors  (nACh)